Acetyl esterase (gene AES, UniProt A1A8E2, HMDBP12747)

Organism: Escherichia coli APEC O1
EC: 3.1.1.-
Specific function: Displays esterase activity towards short chain fatty esters (acyl chain length of up to 8 carbons). Able to hydrolyze triacetylglycerol (triacetin) and tributyrylglycerol (tributyrin), but not trioleylglycerol (triolein) or cholesterol oleate. Negatively regulates MalT activity by antagonizing maltotriose binding. Inhibits MelA galactosidase activity.
Domains: Abhydrolase_3 (PF07859)

Associated metabolites
tributyrylglycerol

Gene Ontology
Cellular component: cytoplasm
Molecular function: carboxylic ester hydrolase activity

References
PMID 17293413